Carbonic anhydrase 1 (cynT, b0339, UniProt P0ABE9); also called Carbonate dehydratase 1

Organism: Escherichia coli K-12 MG1655
EC: 4.2.1.1
General function: Involved in carbonate dehydratase activity
Specific function: Reversible hydration of carbon dioxide. Carbon dioxide formed in the bicarbonate-dependent decomposition of cyanate by cyanase (cynS) diffuses out of the cell faster than it would be hydrated to bicarbonate, so the apparent function of this enzyme is to catalyze the hydration of carbon dioxide and thus prevent depletion of cellular bicarbonate

Reactions
Carbonic acid <=> Carbon dioxide + Water (R00132; PMID 22102590)

Metabolites
Carbon dioxide; Carbonic acid; Hydrogen carbonate; Hydrogen ion; Water

Gene Ontology
Function: binding; carbon-oxygen lyase activity; carbonate dehydratase activity; catalytic activity; cation binding; hydro-lyase activity; ion binding; lyase activity; metal ion binding; transition metal ion binding; zinc ion binding
Process: carbon utilization

References
PMID 9278503, PMID 1740425, PMID 16738553, PMID 3049588